# rno-miR-500-3p

Organism: Rattus norvegicus
Source: miRTarBase
Content: experimentally tested microRNA to target interactions; genes are those of the organism named

Repressed targets with strong evidence (1):
- Gad1 (glutamate decarboxylase 1): FISH, Immunohistochemistry, Luciferase reporter assay, Microarray, qRT-PCR, Western blot; PMID 27277808
